An enzyme

[Reaction]
- GDP-D-mannose + 2 NAD+ + H2O = GDP-D-mannuronate + 2 NADH + 2 H+

[Reactions in KEGG]
- GDP-mannose + H2O + 2 NAD+ <=> GDP-D-mannuronate + 2 NADH + 2 H+ (R00880)

[Substrates]
- GDP-D-mannose; NAD+; H2O

[Products]
- GDP-D-mannuronate; NADH; H+

[Pathways]
- Fructose and mannose metabolism (map00051)
- Amino sugar and nucleotide sugar metabolism (map00520)
- Metabolic pathways (map01100)

This enzyme is GDP-mannose 6-dehydrogenase.
EC 1.1.1.132
Class: Oxidoreductases > Acting on the CH-OH group of donors > With NAD+ or NADP+ as acceptor
Systematic name: GDP-D-mannose:NAD+ 6-oxidoreductase
Also called: guanosine diphosphomannose dehydrogenase; GDP-mannose dehydrogenase; guanosine diphosphomannose dehydrogenase; guanosine diphospho-D-mannose dehydrogenase

[Comment]
- Also acts on the corresponding deoxynucleoside diphosphate derivative as a substrate.

[Orthologs]
- GDP-mannose 6-dehydrogenase (algD, K00066)

[History]
- EC 1.1.1.132 created 1972

[References]
- PREISS J. SUGAR NUCLEOTIDE REACTIONS IN ARTHROBACTER. II. BIOSYNTHESIS OF GUANOSINE DIPHOSPHOMANNURONATE. J Biol Chem 239:3127-32 (1964) PMID:14245351
